Candidate Homo sapiens genes, from OCR of the figure and alias matching: ABCD1, AADAT, HSD17B4, CRYBG1, AURKB, SLC45A2, ARHGAP31, ZFP36L1, ETF1, TFAP2C, LOX

Caption: A pathway schematic for JA biosynthesis and breakdown, with transcription factors/enzymes shown by bare text with a circle, representing RNA, and star, representing protein levels. Metabolites are shown by rounded rectangles. For metabolites, RNA, and protein, the log2-fold change for ceh1 vs parent (left) and ceh1/eds16 vs. parent (right) is represented by shading, from -2 (darkest) to 2 (lightest). Non-detectable products in each section are shown by an asterisk, while empty symbols with grey borders represent non-significant fold changes relative to parent. Arrows represent chemical conversions, catalyzed by the enzymes shown on the line, or metabolite transport. Peroxisome-localized steps in conversion of 12-OPDA to JA are shown in the grey box, while simplified chloroplast-localized steps leading to 12-OPDA synthesis are in the green. Open arrows represent metabolite/protein, protein/protein, and protein/DNA (transcription regulation) interactions. Abbreviations: α-LA: α-linolenic acid, LOX: lipoxygenase, HpOTrE: hydroperoxyoctadecatrienoic acid, AOS: allene oxide synthase, EOTrE: epoxyoctadecatrienoic acid, AOC: allene oxide cyclase, OPDA: oxophytodienoic acid, PXA1: peroxisomal ABC transporter 1, OPR3: OPDA reductase 1, OPC8: oxopentenylcyclopentenyloctanoate, OPCL1: OPC8 coA ligase1, ACX: acyl-coA oxidase, KAT2: ketoacyl-coA thiolase 2, MFP2: multifunctional protein 2, AIM1: abnormal inflorescence meristem 1, MeJA: methyl-JA, COI1: coronatine insensitive 1, ERF1: ethylene response factor 1, ORA59: octadecanoid-responsive Arabidopsis AP2/ERF 59, MYC2: (=JIN1) MYC-domain containing transcription factor, PDF1.2: plant defensing 1.2, VSP2: vegetative storage protein 2.
Paper: Integrated omics analyses of retrograde signaling mutant delineate interrelated stress response strata. Marta Bjornson, et al. Plant J. ;91(1):70-84. PMC5488868, F4
Pathway figure: Integrated omics analyses of retrograde signaling mutant delineate interrelated stress response strata
